Text mining of the figure suggests these Homo sapiens genes: EGFR, ERBB2, MTX1, PIK3CA, PIK3CB, PIK3CD, PIK3CG, PIK3R3, PIK3R4, PIK3R5, PIK3R6, PIK3R1, PIK3R2, AKT1, AKT2, AKT3, MAPK1, MAPK3, MAPK11, MAPK12, MAPK13, MAPK14, MAPK8, MAPK9, MAPK10, EPHB2, ERBB3, CDKN1A, TCEAL1, NSG1, H3P16

Caption: Role of Family HER Pathway in osteosarcoma chemotherapy resistance. (A) Cisplatin resistance is associated with HER2 overexpression, PI3K/AKT activation and promotion p21 nuclear exclusion, favoring cell cycle arrest and proliferation. (B) Anti-EGFR therapy such as cetuximab and gefitinib sensitized osteosarcoma cells to DOX and MTX. (C) Afatinib a pan-HER Family inhibitor have an inhibition effect in osteosarcoma cell proliferation, migration an invasion. (D) Trastuzumab deruxtecan is an antibody-drug conjugated composed by anti-HER2 humanized monoclonal antibody and a topoisomerase I inhibitor as cytotoxic drug, that is now been tasted in clinical trials. AKT: Protein kinase B; DOX: doxorubicin; EGFR: epidermal growth factor receptor; ERK: extracellular signal-regulated kinase; HER: human epidermal growth factor; MTX: methotrexate; PI3K/AKT: phosphoinositide 3-kinase.
Paper: An overview of resistance to chemotherapy in osteosarcoma and future perspectives. Dorian Yarih Garcia-Ortega, et al. Cancer Drug Resist. 2022;5(3):762-793. PMC9511812, F2
Pathway figure: An overview of resistance to chemotherapy in osteosarcoma and future perspectives
